Niflumic Acid
Drosophila melanogaster, Comparative Toxicogenomics Database, MeSH D009544

Niflumic Acid results in decreased expression of protein:
- ABCB1 (PMID 23523950)

Interactions in context:
- Niflumic Acid inhibits the reaction [[avermectin results in increased abundance of Calcium] which results in increased expression of ABCB1 protein] (PMID 23523950)
